Compound: (2-Isopropyl-1-benzofuran-3-yl)(4-hydroxyphenyl)methanone
KEGG compound C15191
Also called: 2-Isopropyl-3-(4-hydroxybenzoyl)benzofuran

Properties:
  Formula: C18H16O3
  Exact mass: 280.1099
  Mol weight: 280.3178

Cross-references:
  CAS: 10454-62-3
  PubChem: 17396188
  ChEBI: 79708
  NIKKAJI: J2.790.337A
